Organism: Eremothecium gossypii (strain ATCC 10895 / CBS 109.51 / FGSC 9923 / NRRL Y-1056) (Yeast) (Ashbya gossypii)

Sub-pathway: GMP from XMP (L-Gln route)
Step 1 of 1: GMP synthase [glutamine-hydrolyzing], gene GUA1 (AER350W), UniProt Q756B7, EC 6.3.5.2
  XMP + L-glutamine + ATP + H2O = GMP + L-glutamate + AMP + diphosphate + 2 H(+) [RHEA:11680]
  Cofactors: Mg(2+)
  Location: Cytoplasm, cytosol
  Function: Catalyzes the conversion of xanthine monophosphate (XMP) to GMP in the presence of glutamine and ATP through an adenyl-XMP intermediate.
  Evidence for the pathway: by similarity

Pathway: GMP biosynthesis (purine metabolism) in Eremothecium gossypii (strain ATCC 10895 / CBS 109.51 / FGSC 9923 / NRRL Y-1056) (Yeast) (Ashbya gossypii).
